Text mining of the figure suggests these Homo sapiens genes: STAT3, TNF, FOXP3, COPD

Caption: BYF alleviates COPD symptoms by promoting the expression of pro-inflammatory factors and suppressing the production of anti-inflammatory cytokines. BYF induces T naïve cells towards Tregs, producing IL-10, by up-regulating the FOXP3 expression via STAT5 pathway, while it inhibits the differentiation of Th17 cells, producing IL-17A, by down-regulating the RORγt gene via STAT3 pathway. Meanwhile, BYF also decrease the levels of pro-inflammatory cytokines such as IL-1β, IL-6 and TNF-α, which could alleviate the inflammation development of COPD.
Paper: Emerging Biological Functions of IL-17A: A New Target in Chronic Obstructive Pulmonary Disease?. Meiling Liu, et al. Front Pharmacol. 2021;12:695957. PMC8294190, F5
Pathway figure: Emerging Biological Functions of IL-17A: A New Target in Chronic Obstructive Pulmonary Disease?
